The metabolic pathway for acetone–butanol–ethanol (ABE) production from glucose, xylose and glycerol
Exploitation of novel wild type solventogenic strains for butanol production. Fengxue Xin, et al. Biotechnol Biofuels. 2018;11:252. PMC6145368, F2
